# A range of tissues
Organism: Homo sapiens
Source: UniProt tissue, tissue

Members (4):
GSTO2, PAQR3, PAQR4, PAQR9